microRNA: hsa-miR-2276-3p
Species: Mus musculus
Database: miRTarBase
Content: experimentally tested microRNA to target interactions; genes are those of the organism named

Weak evidence from HITS-CLIP聽, PMID 24038734 (1):
- Ets1 (Ets proto-oncogene 1, transcription factor)
